Pathway: pentose phosphate pathway
Organism: Bartonella bacilliformis (strain ATCC 35685 / KC583 / Herrer 020/F12,63)

Class: Carbohydrate degradation

Sub-pathway: D-ribose 5-phosphate from D-ribulose 5-phosphate (non-oxidative stage)
Step 1 of 1: Ribose-5-phosphate isomerase A, gene rpiA (BARBAKC583_0602), UniProt A1USF7, EC 5.3.1.6
  aldehydo-D-ribose 5-phosphate = D-ribulose 5-phosphate [RHEA:14657]
  Function: Catalyzes the reversible conversion of ribose-5-phosphate to ribulose 5-phosphate.
  Evidence for the pathway: by sequence model

Sub-pathway: D-glyceraldehyde 3-phosphate and beta-D-fructose 6-phosphate from D-ribose 5-phosphate and D-xylulose 5-phosphate (non-oxidative stage)
Step 2 of 3: Transaldolase, gene tal (BARBAKC583_0106), UniProt A1UR41, EC 2.2.1.2
  D-sedoheptulose 7-phosphate + D-glyceraldehyde 3-phosphate = D-erythrose 4-phosphate + beta-D-fructose 6-phosphate [RHEA:17053]
  Location: Cytoplasm
  Evidence for the pathway: by sequence model
